Class: enzyme

Ligands:
- AX15836 (inhibitor, inhibition; pIC50 8.1; human; PMID 27679845)
- BAY-885 (inhibitor, inhibition; pIC50 7.5; human; PMID 30563338)
- BIX02188 (inhibitor, inhibition; pIC50 6.1; human; PMID 18834865)
- BIX02189 (inhibitor, inhibition; pIC50 7.2; human; PMID 18834865)
- DCLK1-IN-1 (inhibitor, inhibition; pIC50 5.7; human; PMID 32251410)
- XMD17-109 (inhibitor, inhibition, selective; pIC50 6.8; human; PMID 24239623)
- XMD8-92 (inhibitor, inhibition, selective; pKd 7.1; human; PMID 20832753)

Target: mitogen-activated protein kinase 7
Family: ERK subfamily
Genes: human MAPK7; mouse Mapk7; rat Mapk7